EC 6.1.1.20: phenylalanine-tRNA ligase (BRENDA) (part 2 of 9)
Reaction: ATP + L-phenylalanine + tRNAPhe = AMP + diphosphate + L-phenylalanyl-tRNAPhe

Reaction and mechanism:
- ATP + L-phenylalanine + tRNAPhe = AMP + diphosphate + L-phenylalanyl-tRNAPhe (Phe391 in motif 2 and Arg472 in motif 3 bind to the adenosine moiety of tRNAPhe, Arg379 in motif 2 and Arg463 in motif 3 restrain the conformation with the triphosphate that interacts with the ribosyl hydroxyl and gamma-phosphate, Asp395 in motif 2 is unique and binds to phenylalanine to assure proper positioning of the substrate); Thermococcus kodakarensis [Shiraki 2003]
- ATP + L-phenylalanine + tRNAPhe = AMP + diphosphate + L-phenylalanyl-tRNAPhe (mechanism, the reaction intermediate is bound to the active site cleft in the catalytic alpha-subunit); Thermus thermophilus [Reshetnikova 1999]
- ATP + L-phenylalanine + tRNAPhe = AMP + diphosphate + L-phenylalanyl-tRNAPhe (reaction mechanism); Thermus thermophilus [Fishman 2001]
- ATP + L-phenylalanine + tRNAPhe = AMP + diphosphate + L-phenylalanyl-tRNAPhe (reaction mechanism in which ATP and phenylalanine enter the reaction in an obligatory ordered fashion. A random mechanism is not completely eliminated); Saccharomyces cerevisiae [Hossain 1975]
- ATP + L-phenylalanine + tRNAPhe = AMP + diphosphate + L-phenylalanyl-tRNAPhe (residue N217 is essential for catalysis); Pyrococcus horikoshii [Sasaki 2006]
- ATP + L-phenylalanine + tRNAPhe = AMP + diphosphate + L-phenylalanyl-tRNAPhe (substrate binding mechanism, residues S180, Q218, E220, W149, H178, R204, and Q218 are involved in binding of phenylalanine via hydrogen bonds); Thermus thermophilus [Kekenes-Huskey 2003]
- ATP + L-phenylalanine + tRNAPhe = AMP + diphosphate + L-phenylalanyl-tRNAPhe (tRNA channeling mechanism); Saccharolobus solfataricus [Lombardo 2002]
- ATP + L-phenylalanine + tRNAPhe = AMP + diphosphate + L-phenylalanyl-tRNAPhe (tRNA recognition and binding mode); Homo sapiens [Rodova 1999]
- ATP + L-phenylalanine + tRNAPhe = AMP + diphosphate + L-phenylalanyl-tRNAPhe (tRNAPhe substrate binding mechanism, base-specific interactions between the 3'-end of the tRNA and the enzymes alpha- and beta-subunit); Homo sapiens [Moor 2003]
- ATP + L-phenylalanine + tRNAPhe = AMP + diphosphate + L-phenylalanyl-tRNAPhe (two-step reaction, the second reaction step is the ester bond formation between the 2'-hydroxyl group of the 3'-terminal adenosine base of the tRNA and the carboxylic acid function of phenylalanine); Homo sapiens [Bullard 1999]

Natural substrates and products:
- PheRS editing is the major proofreading step that prevents infiltration of Tyr into Phe codons during translation; Escherichia coli [Ling 2007]
- enzyme expression, genes pheS and pheT, is regulated by iron availability; Azotobacter vinelandii [Page 2003]
- phenylalanyl-tRNA synthetase misactivates tyrosine and subsequently corrects such errors through hydrolysis of tyrosyl-adenylate and Tyr-tRNAPhe. Editing by phenylalanyl-tRNA synthetase is essential for faithful translation of the genetic code; Escherichia coli [Roy 2004]
- phylogenetic analysis; Thermococcus kodakarensis [Shiraki 2003]
- the autoantibody anti-Zo, reactive with phenylalanyltransfer RNA synthetase, immunoprecipitates 155 and 140 kD proteins and is common in children but seems to be associated with malignancy in adults, such as the antisynthetase syndrome, i.e. myositis, ILD, Raynaud's disease, and arthralgias, overview; Homo sapiens [Targoff 2008]
- the catalytic function resides in the alpha-subunit, while the beta-subunit provides several binding-like domains for OB, RNP, SH3, and DNA; Homo sapiens [Rodova 1999]
- the enzyme might by its DNA binding capacity be involved in cellular processes of cell proliferation; Thermus thermophilus [Lechler 1998]
- ATP + 4-azido-L-phenylalanine + tRNAPhe -> AMP + diphosphate + 4-azido-L-phenylalanyl-tRNAPhe; Methanocaldococcus jannaschii [Gan 2017]
- ATP + L-phenylalanine + tRNAPhe -> AMP + diphosphate + L-phenylalanyl-tRNAPhe; Thermus thermophilus, Staphylococcus aureus, Haemophilus influenzae, Escherichia coli, Streptococcus pneumoniae, Moraxella catarrhalis, Staphylococcus aureus 133, Streptococcus pneumoniae G9A, Moraxella catarrhalis 489, Haemophilus influenzae Spain 7, Homo sapiens, Methanobacterium thermoautotrophicus, Azotobacter vinelandii, Thermococcus kodakarensis, Escherichia coli NP37, Pyrococcus horikoshii, Burkholderia pseudomallei, Lactobacillus amylovorus, Staphylococcus haemolyticus, Saccharomyces cerevisiae, Bombyx mori, Cricetulus griseus, Pseudomonas aeruginosa, Pseudomonas aeruginosa PAO01 [Fishman 2001, Beyer 2004, Rodova 1999, Moor 2003, Vasil'eva 2000, Ivanov 2000, Das 1999, Page 2003, Datta 2002, Shiraki 2003, Lechler 1998, Reshetnikova 1999, Savopoulos 2001, Moor 2002, Levin 2007, Moor 2006, Kodama 2006, Sasaki 2006, Barrett 2008, Targoff 2008, Jakava-Viljanen 2008, Evdokimov 2008, Oki 2008, Klipcan 2008, Reynolds 2010]
- ATP + L-phenylalanine + tRNAPhe -> AMP + diphosphate + L-phenylalanyl-tRNAPhe; further papers [Teramoto 2010, Almalki 2014, Moor 2011, Kwon 2015, Popp 2015, Hu 2015, Abibi 2014, Moghal 2016, Teramoto 2016, Kartvelishvili 2016, Kartvelishvili 2017]
- ATP + L-phenylalanine + tRNAPhe -> AMP + diphosphate + L-phenylalanyl-tRNAPhe (cognate amino acid charging); Escherichia coli [Ling 2007]
- ATP + L-phenylalanine + tRNAPhe -> AMP + diphosphate + L-phenylalanyl-tRNAPhe (enzyme is essemtial for poly(Phe) synthesis); Saccharolobus solfataricus [Lombardo 2002]
- ATP + L-phenylalanine + tRNAPhe -> AMP + diphosphate + L-phenylalanyl-tRNAPhe (the enzyme is responsible for synthesizing Phe-tRNAPhe during protein synthesis); Escherichia coli, Escherichia coli NP37 [Roy 2006]
- ATP + L-phenylalanine + tRNAPhe <=> AMP + diphosphate + L-phenylalanyl-tRNAPhe; Thermus thermophilus [Kekenes-Huskey 2003]
- ATP + L-phenylalanine + tRNAPhe => AMP + diphosphate + L-phenylalanyl-tRNAPhe; Thermus thermophilus, Thermus thermophilus HB8 / ATCC 27634 / DSM 579, Homo sapiens [Stepanov 1998, Bullard 1999]
- ATP + L-tyrosine + tRNAPhe -> AMP + diphosphate + L-tyrosinyl-tRNAPhe (PheRS misactivates Tyr but is able to correct the mistake using a proofreading editing activity, overview, after evading editing by PheRS, Tyr-tRNAPhe is recognized by elongation factor Tu EF-Tu, involved in translational quality control including substrate selection by aminoacyl-tRNA synthetases, as efficiently as the cognate Phe-tRNAPhe, overview); Escherichia coli [Ling 2007]

Substrates and products:
- ATP-diphosphate exchange; Gallus gallus, Saccharomyces cerevisiae, Meleagris gallopavo, Escherichia coli, Neurospora crassa [Gabius 1982c, Gabius 1983a]
- a number of phenylalanine analogs: tyrosine, leucine, methionine, p-fluorophenylalanine, beta-phenylserine, beta-thien-2-ylalanine, 2-amino-4-methylhex-4-enoic acid, mimosine, N-benzyl-L-phenylalanine, and N-benzyl-D-phenylalanine, can replace phenylalanine in ATP-diphosphate exchange; Meleagris gallopavo, Escherichia coli, Saccharomyces cerevisiae, Neurospora crassa [Gabius 1983a]
- a number of phenylalanine-analogous can replace phenylalanine in ATP-diphosphate exchange: methionine, p-fluorophenylalanine, beta-phenylserine, beta-thien-1-ylalanine, 2-amino-4-methylhex-4-enoic acid, ochratoxin A; Methanosarcina barkeri [Rauhut 1985a]
- editing activity of the isolated recombinant B3/4 editing domain from PheRS, overview; Thermus thermophilus, Escherichia coli, Pyrococcus horikoshii [Oki 2008]
- in vitro selection of small RNAs that bind to E. coli phenylalanyl-tRNA synthetase; Escherichia coli [Peterson 1994]
- no activity with L-tryptophan; Bombyx mori [Teramoto 2016]
- no activity with tRNAPhe-s4 U76, a tRNA variant harboring a 4-thiouridine residue in the 3'-end; Thermus thermophilus [Vasil'eva 2000]
- synthesis of diadenosine 5',5'''-P1,P4-tetraphosphate; Escherichia coli, Saccharomyces cerevisiae, Ovis aries, Methanosarcina barkeri [Plateau 1981, Brevet 1982, Rauhut 1985a]
- tRNAPhe binding structure determination: CCA end orientation is stabilized by extensive base-specific interactions of A76 and C75 with the protein and by intra-RNA interactions of A73 with adjacent nucleotides, the 4-amino group of the bulged out C75 is trapped by two negatively charged residues of the beta-subunit, Glubeta31 and Aspbeta33, highly conserved in eubacterial PheRSs, the position of the A76 base is stabilized by interactions with HisR212 of motif 2 (universally conserved in PheRSs) and class II-invariant ArgR321 of motif 3, overview; Thermus thermophilus [Moor 2006]
- the enzyme also performs the ATP-diphosphate exchange reaction; Homo sapiens [Bullard 1999]
- the enzyme interacts with DNA, more efficiently with single-stranded than with double-stranded DNA, the binding site for DNA is located near the interface between the alpha and beta subunits and is distinct from the tRNAPhe binding site; Thermus thermophilus [Ivanov 2000]
- the enzyme probably interacts with DNA; Thermus thermophilus [Fishman 2001]
- the enzyme specifically binds certain Thermus thermophilus DNA sequences, accession number Y15464, of the genomic DNA; Thermus thermophilus [Lechler 1998]
- very low activity with L-DOPA and 4-L-tyrosine; Saccharomyces cerevisiae [Moghal 2016]
- 2'-deoxyadenosine 5'-triphosphate + L-phenylalanine + tRNAPhe -> 2'-deoxyadenosine 5'-monophosphate + diphosphate + L-phenylalanyl-tRNAPhe; Gallus gallus, Escherichia coli, Saccharomyces cerevisiae, Methanosarcina barkeri [Gabius 1982b, Rauhut 1984b]
- 2-chloroadenosine 5'-triphosphate + phenylalanine + tRNAPhe -> 2-chloroadenosine 5'-monophosphate + diphosphate + phenylalanyl-tRNAPhe; Gallus gallus, Escherichia coli, Saccharomyces cerevisiae, Methanosarcina barkeri [Gabius 1982b, Rauhut 1984b]
- 3'-deoxyadenosine 5'-triphosphate + L-phenylalanine + tRNAPhe -> 3'-deoxyadenosine 5'-monophosphate + diphosphate + L-phenylalanyl-tRNAPhe; Gallus gallus, Escherichia coli, Saccharomyces cerevisiae, Methanosarcina barkeri [Gabius 1982b, Rauhut 1984b]
- ATP + 2 L-phenylalanine + tRNAPhe => AMP + diphosphate + bis-L-phenylalanyl-tRNAPhe (mechanism, formation of bisphenylalanyl-tRNAPhe with tRNA substrates from Thermus thermophilus, isoacceptor I, and from Escherichia coli, yeast and human, the second phenylalanyl residue is attached to tRNA approximately 50 times more slowly than the first one, the presence of modified nucleotides is not necessary for tRNAPhe overcharging; product: overcharged product cannot be isolated from living cells); Thermus thermophilus, Thermus thermophilus HB8 / ATCC 27634 / DSM 579 [Stepanov 1998]
- ATP + 2-L-naphthylalanine + tRNAPhe -> AMP + diphosphate + 2-L-naphthylalanyl-tRNAPhe; Saccharomyces cerevisiae [Kwon 2015]
- ATP + 2-L-tyrosine + tRNAPhe -> AMP + diphosphate + 2-L-tyrosyl-tRNAPhe; Cricetulus griseus, Saccharomyces cerevisiae [Popp 2015, Moghal 2016]
- ATP + 3,4-dihydroxy-L-phenylalanine + tRNAPhe -> AMP + diphosphate + 3,4-dihydroxy-L-phenylalanyl-tRNAPhe; Thermus thermophilus [Moor 2011]
- ATP + 3,4-dihydroxy-L-phenylalanine + tRNAPhe -> AMP + diphosphate + 3,4-dihydroxy-L-phenylalanyl-tRNAPhe (0.13% activity compared to L-phenylalanine); Homo sapiens [Moor 2011]
- ATP + 3,4-dihydroxy-L-phenylalanine + tRNAPhe -> AMP + diphosphate + 3,4-dihydroxy-L-phenylalanyl-tRNAPhe (0.33% activity compared to L-phenylalanine); Homo sapiens [Moor 2011]
- ATP + 3-L-tyrosine + tRNAPhe -> AMP + diphosphate + 3-L--tyrosyl-tRNAPhe; Cricetulus griseus [Popp 2015]
- ATP + 3-L-tyrosine + tRNAPhe -> AMP + diphosphate + 3-L-tyrosyl-tRNAPhe; Saccharomyces cerevisiae [Moghal 2016]
- ATP + 4-acetyl-L-phenylalanine + tRNAPhe -> AMP + diphosphate + 4-acetyl-L-phenylalanyl-tRNAPhe (recombinant mutant T251G, no activity with A294G); Escherichia coli [Datta 2002]
- ATP + 4-azido-L-phenylalanine + tRNAPhe -> AMP + diphosphate + 4-azido-L-phenylalanyl-tRNAPhe (recombinant mutant A294G); Escherichia coli [Datta 2002]
- ATP + 4-bromo-L-phenylalanine + tRNAPhe -> AMP + diphosphate + 4-bromo-L-phenylalanyl-tRNAPhe (recombinant mutant A294G); Escherichia coli [Datta 2002]
- ATP + 4-cyano-L-phenylalanine + tRNAPhe -> AMP + diphosphate + 4-cyano-L-phenylalanyl-tRNAPhe (recombinant mutant A294G); Escherichia coli [Datta 2002]
- ATP + 4-ethynyl-L-phenylalanine + tRNAPhe -> AMP + diphosphate + 4-ethynyl-L-phenylalanyl-tRNAPhe (recombinant mutant A294G); Escherichia coli [Datta 2002]
- ATP + 4-iodo-L-phenylalanine + amber tRNAPheCUA -> AMP + diphosphate + 4-iodo-L-phenylalanyl-amber tRNAPheCUA (suppressor tRNAPhe CUA is misacylated with 4-iodo-L-phenylalanine by the mutant at a high magnesium-ion concentration by PheRS mutant A294G); Escherichia coli, Escherichia coli NP37 [Kodama 2006]
- ATP + 4-iodo-L-phenylalanine + tRNAPhe -> AMP + diphosphate + 4-iodo-L-phenylalanyl-tRNAPhe (recombinant mutant A294G); Escherichia coli [Datta 2002]
- ATP + benzofuranylalanine + tRNAPhe -> AMP + diphosphate + L-benzofuranylalanyl-tRNAPhe (benzofuranylalanine is a substrate for aminoacylation of tRNAPhe by mutant enzyme with mutation A294G in the alpha-subunit); Escherichia coli [Bentin 2004]
- ATP + DL-m-tyrosine + tRNAPhe -> AMP + diphosphate + DL-m-tyrosyl-tRNAPhe (1.9% activity compared to L-phenylalanine); Homo sapiens [Moor 2011]
- ATP + DL-m-tyrosine + tRNAPhe -> AMP + diphosphate + DL-m-tyrosyl-tRNAPhe (22% activity compared to L-phenylalanine); Homo sapiens [Moor 2011]
- ATP + L-alanine + tRNAPhe -> AMP + diphosphate + L-alanyl-tRNAPhe; Saccharomyces cerevisiae [Moghal 2016]
- ATP + L-leucine + tRNAPhe -> AMP + diphosphate + L-leucyl-tRNAPhe; Cricetulus griseus, Saccharomyces cerevisiae [Popp 2015, Moghal 2016]
- ATP + L-Phe + tRNAPhe -> AMP + diphosphate + L-phenylalanyl-tRNAPhe; Enterococcus faecalis, Escherichia coli, Saccharomyces cerevisiae, Thermus thermophilus [Pohlmann 2004, Roy 2004, Roy 2005, Kotik-Kogan 2005]
- ATP + L-phenylalanine + (s-pA)tRNAPhe -> AMP + diphosphate + L-phenylalanyl-(s-pA)tRNAPhe; Homo sapiens [Vasileva 2009]
- ATP + L-phenylalanine + (s-pC)tRNAPhe -> AMP + diphosphate + L-phenylalanyl-(s-pC)tRNAPhe; Homo sapiens [Vasileva 2009]
- ATP + L-phenylalanine + (s-pG)tRNAPhe -> AMP + diphosphate + L-phenylalanyl-(s-pG)tRNAPhe; Homo sapiens [Vasileva 2009]
- ATP + L-phenylalanine + (s-pU)tRNAPhe -> AMP + diphosphate + L-phenylalanyl-(s-pU)tRNAPhe; Homo sapiens [Vasileva 2009]
- ATP + L-phenylalanine + tRNAPhe -> AMP + diphosphate + L-phenylalanyl-tRNAPhe; Haloarcula marismortui, Escherichia coli, Homo sapiens, Thermus thermophilus, Escherichia coli MRE 600, Thermus thermophilus HB8 / ATCC 27634 / DSM 579, Bos taurus, Saccharomyces cerevisiae, Bacillus subtilis, Escherichia coli K-10, Salmonella enterica subsp. enterica serovar Typhimurium, Glycine max, Gallus gallus, Ovis aries, Meleagris gallopavo, Neurospora crassa, Cyanophora paradoxa, Phaseolus vulgaris, Synechococcus elongatus PCC 7942 = FACHB-805, Chlorobium limicola, Staphylococcus aureus, Haemophilus influenzae, Streptococcus pneumoniae, Sulfolobus acidocaldarius, Sulfolobus acidocaldarius DSM 639 [Goldgur 1994, Airas 1996, Zakharova 1990, Bobkova 1990, Goldgur 1997, Vartanian 1990, Ankilova 1988, Mosyak 1995, Chernaya 1987, Fasiolo 1989, Mosyak 1993, Roth 1993, Khvorova 1992, Bobkova 1991, Bobkova 1992, Reshetnikova 1992, Kast 1991, Peterson 1994, Hanke 1974, Schiller 1974, Hossain 1975, Pimmer 1979, Diatewa 1980, Swamy 1980, Mayaux 1981]

References:
[Goldgur 1994] Goldgur, Y.; Safro, M. Aminoacyl-tRNA synthetases from Haloarcula marismortui: an evidence for a multienzyme complex in a procaryotic system (1994), Biochem. Mol. Biol. Int., 32, 1075-1083.
[Airas 1996] Airas, R.K. Differences in the magnesium dependences of the class I and class II aminoacyl-tRNA synthetases from Escherichia coli (1996), Eur. J. Biochem., 240, 223-231.
[Zakharova 1990] Zakharova, O.D.; Kotenko, I.; Lavrik, O.I. Phenylalanyl-tRNA-synthetase from human placenta: isolation and characteristics (1990), Biokhimiia, 55, 1025-1031.
[Bobkova 1990] Bobkova, E.V.; Volfson, A.D.; Ankilova, V.N.; Lavrik, O.I. Separation and comparative characteristics of subunits of phenylalanyl-tRNA synthetase from Escherichia coli MRE-600 and Thermus thermophilus HB8 (1990), Biokhimiia, 55, 525-533.
[Goldgur 1997] Goldgur, Y.; Mosyak, L.; Reshetnikova, L.; Ankilova, V.; Lavrik, O.; Khodyreva, S.; Safro, M. The crystal structure of phenylalanyl-tRNA synthetase from Thermus thermophilus complexed with tRNAPhe (1997), Structure, 5, 59-68.
[Vartanian 1990] Vartanian, O.A.; Mashanov-Golikov, A.V.; Vol'fson, A.D.; Zakharova, O.D.; Lavrik, O.I.; Filonenko, V.V.; Beresten, S.F. Express method of isolation of mammalian phenylalanine-tRNA synthetase and preparation of monoclonal antibodies against this enzyme (1990), Mol. Biol. (Mosk.), 24, 788-794.
[Ankilova 1988] Ankilova, V.N.; Reshetnikova, L.S.; Chernaya, M.M.; Lavrik, O.I. Phenylalanyl-tRNA synthetase from Thermus thermophilus HB8. Purification and properties of the crystallizing enzyme (1988), FEBS Lett., 227, 9-13.
[Mosyak 1995] Mosyak, L.; Reshetnikova, L.; Goldgur, Y.; Delarue, M.; Safro, M.G. Structure of phenylalanyl-tRNA synthetase from Thermus thermophilus (1995), Nat. Struct. Biol., 2, 537-547.
[Chernaya 1987] Chernaya, M.M.; Korolev, S.V.; Reshetnikova, L.S.; Safro, M.G. Preliminary crystallographic study of the phenylalanyl-tRNA synthetase from Thermus thermophilus HB8 (1987), J. Mol. Biol., 198, 555-556.
[Fasiolo 1989] Fasiolo, F.; Sanni, A.; Potier, S.; Ebel, J.P.; Boulanger, Y. Identification of the major tRNAPhe binding domain in the tetrameric structure of cytoplasmic phenylalanyl-tRNA synthetase from baker's yeast (1989), FEBS Lett., 242, 351-356.
[Mosyak 1993] Mosyak, L.; Safro, M. Phenylalanyl-tRNA synthetase from Thermus thermophilus has four antiparallel folds of which only two are catalytically functional (1993), Biochimie, 75, 1091-1098.
[Roth 1993] Roth, A.; Eriani, G.; Dirheimer, G.; Gangloff, J. Kinetic properties of pure overproduced Bacillus subtilis phenylalanyl-tRNA synthetase do not favour in vivo inhibition by ochratoxin A (1993), FEBS Lett., 326, 87-91.
[Khvorova 1992] Khvorova, A.M.; Motorin, Y.A.; Wolfson, A.D. Crucial role of pyrophosphate in the aminoacylation of E. coli tRNAPhe by yeast phenylalanyl-tRNA synthetase (1992), FEBS Lett., 311, 139-142.
[Bobkova 1991] Bobkova, E.V.; Mashanov-Golikov, A.V.; Wolfson, A.; Ankilova, V.N.; Lavrik, O.I. Comparative study of subunits of phenylalanyl-tRNA synthetase from Escherichia coli and Thermus thermophilus (1991), FEBS Lett., 290, 95-98.
[Bobkova 1992] Bobkova, E.V.; Stepanov, V.G.; Lavrik, O.I. A comparative study of the relationship between thermostability and function of phenylalanyl-tRNA synthetase from Escherichia coli and Thermus thermophilus (1992), FEBS Lett., 302, 54-56.
[Reshetnikova 1992] Reshetnikova, L.; Chernaya, M.; Ankilova, V.; Lavrik, O.; Delarue, M.; Thierry, J.C.; Moras, D.; Safro, M. Glycyl-tRNA synthetase: Three-dimensional structure of phenylalanyl-transfer RNA synthetase from Thermus thermophilus HB8 at 0.6-nm resolution (1992), Eur. J. Biochem., 208, 411-417.
[Kast 1991] Kast, P.; Hennecke, H. Amino acid substrate specificity of Escherichia coli phenylalanyl-tRNA synthetase altered by distinct mutations (1991), J. Mol. Biol., 222, 99-124.
[Peterson 1994] Peterson, E.T.; Pan, T.; Coleman, J.; Uhlenbeck, O.C. In vito selection of small RNAs that bind to Escherichia coli phenylalanyl-tRNA synthetase (1994), J. Mol. Biol., 242, 186-192.
[Hanke 1974] Hanke, T.; Bartmann, P.; Hennecke, H.; Kosakowski, H.M.; Jaenicke, R.; Holler, E.; Böck, A. L-Phenylalanyl-tRNA synthetase of Escherichia coli K-10. A reinvestigation of molecular weight and subunit structure (1974), Eur. J. Biochem., 43, 601-607.
[Schiller 1974] Schiller, P.W.; Schechter, A.N. Phenylalanyl-tRNA synthetase (1974), Methods Enzymol., 34, 513-516.
[Hossain 1975] Hossain, A. Purification and properties of phenylalanyl-tRNA synthetase from baker's yeast (1975), Can. J. Biochem., 53, 1316-1322.
[Pimmer 1979] Pimmer, J.; Holler, E. Mechanism of phenylalanyl-tRNA synthetase of Escherichia coli K 10. Modulation of catalytic properties by magnesium (1979), Biochemistry, 18, 3714-3723.
[Diatewa 1980] Diatewa, M.; Stahl, A.J.C. Purification and subunit structure of mitochondrial phenylalanyl-tRNA synthetase from yeast (1980), Biochem. Biophys. Res. Commun., 94, 189-198.
[Swamy 1980] Swamy, G.S.; Pillay, D.T.N. Purification and some properties of phenylalanyl-tRNA synthetase from soybean (Glycine max L.) (1980), Plant Sci. Lett., 20, 99-107.
[Mayaux 1981] Mayaux, J.F.; Blanquet, S. Binding of zinc to Escherichia coli phenylalanyl transfer ribonucleic acid synthetase. Comparison with other aminoacyl transfer ribonucleic acid synthetases (1981), Biochemistry, 20, 4647-4654.
[Plateau 1981] Plateau, P.; Mayaux, J.F.; Blanquet, S. Zinc(II)-dependent synthesis of diadenosine 5',5'''-P1,P4-tetraphosphate by Escherichia coli and yeast phenylalanyl transfer ribonucleic acid synthetases (1981), Biochemistry, 20, 4654-4662.
[Brevet 1982] Brevet, A.; Plateau, A.; Cirakoglu, B.; Pailliez, J.P.; Blanquet, S. Zinc-dependent synthesis of 5',5'-diadenosine tetraphosphate by sheep liver lysyl- and phenylalanyl-tRNA synthetases (1982), J. Biol. Chem., 257, 14613-14615.
[Gabius 1982b] Gabius, H.J.; Freist, W.; Cramer, F. Phenylalanyl-tRNA synthetases from hen liver cytoplasm and mitochondria, yeast cytoplasm and mitochondria, and from Escherichia coli: substrate specificity relationship with regard to ATP analogs (1982), Hoppe-Seyler's Z. Physiol. Chem., 363, 1241-1246.
[Gabius 1982c] Gabius, H.J.; Cramer, F. Phenylalanyl-tRNA synthetases from cytoplasm and mitochondria of yeast and hen liver: comparison of their structural and catalytic properties (1982), Hoppe-Seyler's Z. Physiol. Chem., 363, 1473-1481.
[Gabius 1983a] Gabius, H-J.; von der Haar, F.; Cramer, F. Evolutionary aspects of accuracy of phenylalanyl-tRNA synthetase. A comparative study with enzymes from Escherichia coli, Saccharomyces cerevisiae, Neurospora crassa, and turkey liver using phenylalanine (1983), Biochemistry, 22, 2331-2339.
[Rauhut 1984b] Rauhut, R.; Gabius, H.J.; Kuhn, W.; Cramer, F. Phenylalanyl-tRNA synthetase from the archaebacterium Methanosarcina barkeri (1984), J. Biol. Chem., 259, 6340-6345.
[Rauhut 1985a] Rauhut, R.; Gabius, H.J.; Engelhard, R.; Cramer, F. Archaebacterial phenylalanyl-tRNA synthetase. Accuracy of the phenylalanyl-tRNA synthetase from the archaebacterium Methanosarcina barkeri. Zn(II)-dependent synthesis of diadenosine 5',5'''-tetraphosphate, and immunological relationship of phenylalanyl-tRNA synthetases from different urkingdoms (1985), J. Biol. Chem., 260, 182-187.
[Fishman 2001] Fishman, R.; Ankilova, V.; Moor, N.; Safro, M. Structure at 2.6 A resolution of phenylalanyl-tRNA synthetase complexed with phenylalanyl-adenylate in the presence of manganese (2001), Acta Crystallogr. Sect. D, 57, 1534-1544.
[Beyer 2004] Beyer, D.; Kroll, H.P.; Endermann, R.; Schiffer, G.; Siegel, S.; Bauser, M.; Pohlmann, J.; Brands, M.; Ziegelbauer, K.; Haebich, D.; Eymann, C.; Brotz-Oesterhelt, H. New class of bacterial phenylalanyl-tRNA synthetase inhibitors with high potency and broad-spectrum activity (2004), Antimicrob. Agents Chemother., 48, 525-532.
[Rodova 1999] Rodova, M.; Ankilova, V.; Safro, M.G. Human phenylalanyl-tRNA synthetase: cloning, characterization of the deduced amino acid sequences in terms of the structural domains and coordinately regulated expression of the alpha and beta subunits in chronic myeloid leukemia cells (1999), Biochem. Biophys. Res. Commun., 255, 765-773.
[Moor 2003] Moor, N.; Lavrik, O.; Favre, A.; Safro, M. Prokaryotic and eukaryotic tetrameric phenylalanyl-tRNA synthetases display conservation of the binding mode of the tRNAPhe CCA end (2003), Biochemistry, 42, 10697-10708.
[Vasil'eva 2000] Vasil'eva, I.A.; Ankilova, V.N.; Lavrik, O.I.; Moor, N.A. Interaction of T. thermophilus phenylalanyl-tRNA synthetase with the 3'-terminal nucleotide of tRNAPhe (2000), Biochemistry, 65, 1157-1166.
[Ivanov 2000] Ivanov, K.A.; Moor, N.A.; Ankilova, V.N.; Lavrik, O.I. Phenylalanyl-tRNA synthetase interacts with DNA: studies on activity using deoxyribooligonucleotides (2000), Biochemistry (Moscow), 65, 436-441.
[Stepanov 1998] Stepanov, V.G.; Moor, N.A.; Ankilova, V.N.; Vasil'eva, I.A.; Sukhanova, M.V.; Lavrik, O.I. A peculiarity of the reaction of tRNA aminoacylation catalyzed by phenylalanyl-tRNA synthetase from the extreme thermophile Thermus thermophilus (1998), Biochim. Biophys. Acta, 1386, 1-15.
[Lombardo 2002] Lombardo, B.; Raimo, G.; Bocchini, V. Molecular and functional properties of an archaeal phenylalanyl-tRNA synthetase from the hyperthermophile Sulfolobus solfataricus (2002), Biochim. Biophys. Acta, 1596, 246-252.
[Das 1999] Das, R.; Vothknecht, U.C. Phenylalanyl-tRNA synthetase from the archaeon Methanobacterium thermoautotrophicum is an (alphabeta)2 heterotetrameric protein (1999), Biochimie, 81, 1037-1039.
[Page 2003] Page, W.J.; Mehrotra, M.; Vande Woestyne, M.; Tindale, A.E.; Kujat Choy, S.L.; Macyk, A.S.; Leskiw, B.K. Iron-regulated phenylalanyl-tRNA synthetase activity in Azotobacter vinelandii (2003), FEMS Microbiol. Lett., 218, 15-21.
[Datta 2002] Datta, D.; Wang, P.; Carrico, I.S.; Mayo, S.L.; Tirrell, D.A. A designed phenylalanyl-tRNA synthetase variant allows efficient in vivo incorporation of aryl ketone functionality into proteins (2002), J. Am. Chem. Soc., 124, 5652-5653.
[Shiraki 2003] Shiraki, K.; Tsuji, M.; Hashimoto, Y.; Fujimoto, K.; Fujiwara, S.; Takagi, M.; Imanaka, T. Genetic, enzymatic, and structural analyses of phenylalanyl-tRNA synthetase from Thermococcus kodakaraensis KOD1 (2003), J. Biochem., 134, 567-574.
[Lechler 1998] Lechler, A.; Kreutzer, R. The phenylalanyl-tRNA synthetase specifically binds DNA (1998), J. Mol. Biol., 278, 897-901.
[Reshetnikova 1999] Reshetnikova, L.; Moor, N.; Lavrik, O.; Vassylyev, D.G. Crystal structures of phenylalanyl-tRNA synthetase complexed with phenylalanine and a phenylalanyl-adenylate analogue (1999), J. Mol. Biol., 287, 555-568.
[Bullard 1999] Bullard, J.M.; Cai, Y.C.; Demeler, B.; Spremulli, L.L. Expression and characterization of a human mitochondrial phenylalanyl-tRNA synthetase (1999), J. Mol. Biol., 288, 567-577.
[Kekenes-Huskey 2003] Kekenes-Huskey, P.M.; Vaidehi, N.; Floriano, W.B.; Goddard, W.A. Fidelity of Phenylalanyl-tRNA Synthetase in Binding the Natural Amino Acids (2003), J. Phys. Chem. B, 107, 11549-11557.
[Savopoulos 2001] Savopoulos, J.W.; Hibbs, M.; Jones, E.J.; Mensah, L.; Richardson, C.; Fosberry, A.; Downes, R.; Fox, S.G.; Brown, J.R.; Jenkins, O. Identification, cloning, and expression of a functional phenylalanyl-tRNA synthetase (pheRS) from Staphylococcus aureus (2001), Protein Expr. Purif., 21, 470-484.
[Moor 2002] Moor, N.; Linshiz, G.; Safro, M. Cloning and expression of human phenylalanyl-tRNA synthetase in Escherichia coli: comparative study of purified recombinant enzymes (2002), Protein Expr. Purif., 24, 260-267.
[Pohlmann 2004] Pohlmann, J. Phenylalanyl-tRNA synthetase as a target for potential new antibacterial agents (2004), Drugs Future, 29, 243-251.
[Roy 2004] Roy, H.; Ling, J.; Irnov, M.; Ibba, M. Post-transfer editing in vitro and in vivo by the beta subunit of phenylalanyl-tRNA synthetase (2004), EMBO J., 23, 4639-4648.
[Bentin 2004] Bentin, T.; Hamzavi, R.; Salomonsson, J.; Roy, H.; Ibba, M.; Nielsen, P.E. Photoreactive bicyclic amino acids as substrates for mutant Escherichia coli coli phenylalanyl-tRNA synthetase (2004), J. Biol. Chem., 279, 19839-19845.
[Roy 2005] Roy, H.; Ling, J.; Alfonzo, J.; Ibba, M. Loss of editing activity during the evolution of mitochondrial phenylalanyl-tRNA synthetase (2005), J. Biol. Chem., 280, 38186-18192.
[Kotik-Kogan 2005] Kotik-Kogan, O.; Moor, N.; Tworowski, D.; Safro, M. Structural basis for discrimination of L-phenylalanine from L-tyrosine by phenylalanyl-tRNA synthetase (2005), Structure, 13, 1799-1807.
[Levin 2007] Levin, I.; Kessler, N.; Moor, N.; Klipcan, L.; Koc, E.; Templeton, P.; Spremulli, L.; Safro, M. Purification, crystallization and preliminary X-ray characterization of a human mitochondrial phenylalanyl-tRNA synthetase (2007), Acta Crystallogr. Sect. F, 63, 761-764.
[Moor 2006] Moor, N.; Kotik-Kogan, O.; Tworowski, D.; Sukhanova, M.; Safro, M. The crystal structure of the ternary complex of phenylalanyl-tRNA synthetase with tRNAPhe and a phenylalanyl-adenylate analogue reveals a conformational switch of the CCA end (2006), Biochemistry, 45, 10572-10583.
[Roy 2006] Roy, H.; Ibba, M. Phenylalanyl-tRNA synthetase contains a dispensable RNA-binding domain that contributes to the editing of noncognate aminoacyl-tRNA (2006), Biochemistry, 45, 9156-9162.
[Kodama 2006] Kodama, K.; Fukuzawa, S.; Sakamoto, K.; Nakayama, H.; Kigawa, T.; Yabuki, T.; Matsuda, N.; Shirouzu, M.; Takio, K.; Tachibana, K.; Yokoyama, S. A new protein engineering approach combining chemistry and biology, part I; site-specific incorporation of 4-iodo-L-phenylalanine in vitro by using misacylated suppressor tRNAPhe (2006), Chembiochem, 7, 1577-1581.
[Sasaki 2006] Sasaki, H.M.; Sekine, S.; Sengoku, T.; Fukunaga, R.; Hattori, M.; Utsunomiya, Y.; Kuroishi, C.; Kuramitsu, S.; Shirouzu, M.; Yokoyama, S. Structural and mutational studies of the amino acid-editing domain from archaeal/eukaryal phenylalanyl-tRNA synthetase (2006), Proc. Natl. Acad. Sci. USA, 103, 14744-14749.
[Ling 2007] Ling, J.; Yadavalli, S.S.; Ibba, M. Phenylalanyl-tRNA synthetase editing defects result in efficient mistranslation of phenylalanine codons as tyrosine (2007), RNA, 13, 1881-1886.
[Barrett 2008] Barrett, A.R.; Kang, Y.; Inamasu, K.S.; Son, M.S.; Vukovich, J.M.; Hoang, T.T. Genetic tools for allelic replacement in Burkholderia species (2008), Appl. Environ. Microbiol., 74, 4498-4508.
[Targoff 2008] Targoff, I.N. Autoantibodies and their significance in myositis (2008), Curr. Rheumatol. Rep., 10, 333-340.
[Jakava-Viljanen 2008] Jakava-Viljanen, M.; Murros, A.; Palva, A.; Bjoerkroth, K.J. Lactobacillus sobrius Konstantinov et al. 2006 is a later synonym of Lactobacillus amylovorus Nakamura 1981 (2008), Int. J. Syst. Evol. Microbiol., 58, 910-913.
[Evdokimov 2008] Evdokimov, A.G.; Mekel, M.; Hutchings, K.; Narasimhan, L.; Holler, T.; McGrath, T.; Beattie, B.; Fauman, E.; Yan, C.; Heaslet, H.; Walter, R.; Finzel, B.; Ohren, J.; McConnell, P.; Braden, T.; Sun, F.; Spessard, C.; Banotai, C.; Al-Kassim, L.; Ma, W.; Wengender, P.; Kole, D.; Garceau, N.; Toogood, P.; Liu, J. Rational protein engineering in action: The first crystal structure of a phenylalanine tRNA synthetase from Staphylococcus haemolyticus (2008), J. Struct. Biol., 162, 152-169.
[Oki 2008] Oki, K.; Sakamoto, K.; Kobayashi, T.; Sasaki, H.M.; Yokoyama, S. Transplantation of a tyrosine editing domain into a tyrosyl-tRNA synthetase variant enhances its specificity for a tyrosine analog (2008), Proc. Natl. Acad. Sci. USA, 105, 13298-13303.
[Klipcan 2008] Klipcan, L.; Levin, I.; Kessler, N.; Moor, N.; Finarov, I.; Safro, M. The tRNA-induced conformational activation of human mitochondrial phenylalanyl-tRNA synthetase (2008), Structure, 16, 1095-1104.
[Vasileva 2009] Vasileva, I.A.; Semenova, E.A.; Moor, N.A. Interaction of human phenylalanyl-tRNA synthetase with specific tRNA according to thiophosphate footprinting (2009), Biochemistry (Moscow), 74, 175-185.
[Reynolds 2010] Reynolds, N.M.; Ling, J.; Roy, H.; Banerjee, R.; Repasky, S.E.; Hamel, P.; Ibba, M. Cell-specific differences in the requirements for translation quality control (2010), Proc. Natl. Acad. Sci. USA, 107, 4063-4068.
[Teramoto 2010] Teramoto, H.; Kojima, K. Cloning of Bombyx mori phenylalanyl-tRNA synthetase and the generation of its mutant with relaxed amino acid specificity (2010), J. Insect Biotechnol. Sericol., 79, 53-65.
[Almalki 2014] Almalki, A.; Alston, C.L.; Parker, A.; Simonic, I.; Mehta, S.G.; He, L.; Reza, M.; Oliveira, J.M.; Lightowlers, R.N.; McFarland, R.; Taylor, R.W.; Chrzanowska-Lightowlers, Z.M. Mutation of the human mitochondrial phenylalanine-tRNA synthetase causes infantile-onset epilepsy and cytochrome c oxidase deficiency (2014), Biochim. Biophys. Acta, 1842, 56-64.
[Moor 2011] Moor, N.; Klipcan, L.; Safro, M.G. Bacterial and eukaryotic phenylalanyl-tRNA synthetases catalyze misaminoacylation of tRNAPhe with 3,4-dihydroxy-L-phenylalanine (2011), Chem. Biol., 18, 1221-1229.
[Kwon 2015] Kwon, I.; Lim, S.I. Tailoring the substrate specificity of yeast phenylalanyl-tRNA synthetase toward a phenylalanine analog using multiple-site-specific incorporation (2015), ACS Synth. Biol., 4, 634-643 .
[Popp 2015] Popp, O.; Larraillet, V.; Kettenberger, H.; Gorr, I.H.; Hilger, M.; Lipsmeier, F.; Zeck, A.; Beaucamp, N. Molecular polygamy The promiscuity of L-phenylalanyl-tRNA-synthetase triggers misincorporation of meta- and ortho-tyrosine in monoclonal antibodies expressed by Chinese hamster ovary cells (2015), Biotechnol. Bioeng., 112, 1187-1199 .
[Gan 2017] Gan, R.; Perez, J.G.; Carlson, E.D.; Ntai, I.; Isaacs, F.J.; Kelleher, N.L.; Jewett, M.C. Translation system engineering in Escherichia coli enhances non-canonical amino acid incorporation into proteins (2017), Biotechnol. Bioeng., 114, 1074-1086 .
[Hu 2015] Hu, Y.; Palmer, S.; Munoz, H.; Bullard, J. High throughput screen identifies natural product inhibitor of phenylalanyl-tRNA synthetase from Pseudomonas aeruginosa and Streptococcus pneumoniae (2015), Curr. Drug Discov. Technol., 11, 279-292 .
[Abibi 2014] Abibi, A.; Ferguson, A.D.; Fleming, P.R.; Gao, N.; Hajec, L.I.; Hu, J.; Laganas, V.A.; McKinney, D.C.; McLeod, S.M.; Prince, D.B.; Shapiro, A.B.; Buurman, E.T. The role of a novel auxiliary pocket in bacterial phenylalanyl-tRNA synthetase druggability (2014), J. Biol. Chem., 289, 21651-21662 .
[Moghal 2016] Moghal, A.; Hwang, L.; Faull, K.; Ibba, M. Multiple quality control pathways limit non-protein amino acid use by yeast cytoplasmic phenylalanyl-tRNA synthetase (2016), J. Biol. Chem., 291, 15796-15805 .
[Teramoto 2016] Teramoto, H.; Kojima, K. Inhibitory effects on silk fibroin production by the expression of phenylalanyl-tRNA synthetase mutants in posterior silk glands of Bombyx mori (2016), J. Insect Biotechnol. Sericol., 85, 31-37 .
[Kartvelishvili 2016] Kartvelishvili, E.; Peretz, M.; Tworowski, D.; Moor, N.; Safro, M. Chimeric human mitochondrial PheRS exhibits editing activity to discriminate nonprotein amino acids (2016), Protein Sci., 25, 618-626 .
[Kartvelishvili 2017] Kartvelishvili, E.; Tworowski, D.; Vernon, H.; Moor, N.; Wang, J.; Wong, L.J.; Chrzanowska-Lightowlers, Z.; Safro, M. Kinetic and structural changes in HsmtPheRS, induced by pathogenic mutations in human FARS2 (2017), Protein Sci., 26, 1505-1516 .